MNXR171934: reaction in the MetaNetX namespace

Reaction: H(+) + O2 + NADPH + ilicicolin A epoxide = NADP(+) + 16-hydroxy-ilicicolin A epoxide + H2O
Mass and charge balanced.
Compounds:
- H(+) (MNXM1; mnx:PROTON), H, charge 1, SMILES [H+]
- O2 (MNXM735438; chebi:15379), O2, charge 0, SMILES O=O
- NADPH (MNXM738702; chebi:57783), C21H26N7O17P3, charge -4, SMILES NC(=O)C1=CN([C@@H]2O[C@H](COP(=O)([O-])OP(=O)([O-])OC[C@H]3O[C@@H](N4C=NC5=C4N=CN=C5N)[C@H](OP(=O)([O-])[O-])[C@@H]3O)[C@@H](O)[C@H]2O)C=CC1
- ilicicolin A epoxide (MNXM748308; chebi:146155), C23H30ClO4, charge -1, SMILES CC1=C(Cl)C([O-])=C(C/C=C(\C)CC/C=C(\C)CC[C@@H]2OC2(C)C)C(O)=C1C=O
- NADP(+) (MNXM5; chebi:58349), C21H25N7O17P3, charge -3, SMILES NC(=O)C1=CC=C[N+]([C@@H]2O[C@H](COP(=O)([O-])OP(=O)([O-])OC[C@H]3O[C@@H](N4C=NC5=C4N=CN=C5N)[C@H](OP(=O)([O-])[O-])[C@@H]3O)[C@@H](O)[C@H]2O)=C1
- 16-hydroxy-ilicicolin A epoxide (MNXM748311; chebi:146158), C23H30ClO5, charge -1, SMILES CC1=C(Cl)C([O-])=C(C/C=C(\C)CC/C=C(\C)[C@@H](O)C[C@@H]2OC2(C)C)C(O)=C1C=O
- H2O (WATER; mnx:WATER), H2O, charge 0, SMILES [H]O[H]

The same reaction in each source database:
- Rhea 63104: ilicicolin A epoxide + NADPH + O2 + H(+) = 16-hydroxy-ilicicolin A epoxide + NADP(+) + H2O
